Kinetic measurements of one enzymatic reaction
Homo sapiens: N-acylneuraminate-9-phosphatase (EC 3.1.3.29), NANP (Q8TBE9). Source: Identification of the sequence encoding N-acetylneuraminate-9-phosphate phosphatase (PMID 16237198).
  - forward direction
  values for wildtype polyHis tagged, pH 7.4, 37.0 °C: kcat/Km(N-Acetyl-D-mannosamine 6-phosphate) 36 M^-1 s^-1

Reaction: H2O + N-Acetyl-D-mannosamine 6-phosphate <-> Phosphate + N-Acetylmannosamine (SABIO-RK)